MNXR178239: RXN-3781.m

Reaction: (S)-malate = oxaloacetate
Not balanced or not checked.
EC numbers: 1.1.1.39 (malate dehydrogenase (decarboxylating))

The same reaction in each source database:
- ModelSEED rxn28275 (RXN-3781.m): L-Malate = Oxaloacetate + 2 H+
